MNXR122328: reaction in the MetaNetX namespace

Reaction: fagopyritol B1 (MNXM11545) + a D-galactoside (MNXM737971) = fagopyritol B2 (MNXM11546)
Not balanced or not checked.
Compounds:
- fagopyritol B1 (MNXM11545; chebi:133330), C12H22O11, charge 0, SMILES OC[C@H]1O[C@H](O[C@H]2[C@@H](O)[C@H](O)[C@H](O)[C@@H](O)[C@@H]2O)[C@H](O)[C@@H](O)[C@H]1O
- a D-galactoside (MNXM737971; metacycM:Galactosides), C6H11O6*, charge 0, SMILES [*]OC1O[C@H](CO)[C@H](O)[C@H](O)[C@H]1O
- fagopyritol B2 (MNXM11546; metacycM:CPD-8254), C18H32O16, charge 0, SMILES OC[C@H]1O[C@H](OC[C@H]2O[C@H](O[C@H]3[C@@H](O)[C@H](O)[C@H](O)[C@@H](O)[C@@H]3O)[C@H](O)[C@@H](O)[C@H]2O)[C@H](O)[C@@H](O)[C@H]1O

The same reaction in each source database:
- MetaCyc RXN-8436: fagopyritol B1 + a D-galactoside => fagopyritol B2
